Organism: Homo sapiens
Source: CORUM
Cell line: COS Cells
Purification: cross-linking study
Reference: PMID 29198943

Subunits (1):
- SLC10A2 (solute carrier family 10 member 2): Ileal sodium/bile acid cotransporter; 2 copies

Complex: SCL10A2 homodimer
The human apical sodium-dependent bile acid transporter, hASBT/SLC10A2, plays a central role in cholesterol homeostasis via the efficient reabsorption of bile acids from the distal ileum. SLC10A2 has been shown to self-associate in higher order complexes.
Functions: bile acid:sodium symporter activity; bile acid and bile salt transport
Drugs: Elobixibat is an inhibitor of the bile acid transporter SLC10A2 (PMID: 26139989). Maralixibat hydrochloride is an inhibitor of SLC10A2 (PMID: 33035828). Odevixibat is an inhibitor of SLC10A2 (PMID: 32653991).
